EC 4.3.1.1: aspartate ammonia-lyase (BRENDA) (part 2 of 3)
Reaction: L-aspartate = fumarate + NH3
Variants in Bacillus sp. YM55-1: H188A (responsible for binding the amino group of the substrate) [Puthan Veetil 2009]; H188K (responsible for binding the amino group of the substrate) [Puthan Veetil 2009]; H188Q (responsible for binding the amino group of the substrate) [Puthan Veetil 2009]; H188R (responsible for binding the amino group of the substrate) [Puthan Veetil 2009]; K324A (responsible for binding the C1 carboxylate group of substrate) [Puthan Veetil 2009]; K324D (responsible for binding the C1 carboxylate group of substrate) [Puthan Veetil 2009]; K324H (responsible for binding the C1 carboxylate group of substrate) [Puthan Veetil 2009]; K324R (responsible for binding the C1 carboxylate group of substrate) [Puthan Veetil 2009]; K324S (responsible for binding the C1 carboxylate group of substrate) [Puthan Veetil 2009]; K324V (responsible for binding the C1 carboxylate group of substrate) [Puthan Veetil 2009]; N142A (responsible for binding the amino group of the substrate) [Puthan Veetil 2009]; N142Q (responsible for binding the amino group of the substrate) [Puthan Veetil 2009]; N326A (responsible for binding the C1 carboxylate group of substrate) [Puthan Veetil 2009]; N326Q (responsible for binding the C1 carboxylate group of substrate) [Puthan Veetil 2009]; S140A (implicated in binding the C4 carboxylate group of substrate) [Puthan Veetil 2009]; S140G/T141G (implicated in binding the C4 carboxylate group of substrate) [Puthan Veetil 2009]; S140K (implicated in binding the C4 carboxylate group of substrate) [Puthan Veetil 2009]; S140K/T141K (implicated in binding the C4 carboxylate group of substrate) [Puthan Veetil 2009]; S140R (implicated in binding the C4 carboxylate group of substrate) [Puthan Veetil 2009]; T101A (responsible for binding the amino group of the substrate) [Puthan Veetil 2009]; T101S (responsible for binding the amino group of the substrate) [Puthan Veetil 2009]; T141A (implicated in binding the C4 carboxylate group of substrate) [Puthan Veetil 2009]; T141K (implicated in binding the C4 carboxylate group of substrate) [Puthan Veetil 2009]; T141R (implicated in binding the C4 carboxylate group of substrate) [Puthan Veetil 2009]; T141V (implicated in binding the C4 carboxylate group of substrate) [Puthan Veetil 2009]; T187A (responsible for binding the C1 carboxylate group of substrate) [Puthan Veetil 2009]; T187S (responsible for binding the C1 carboxylate group of substrate) [Puthan Veetil 2009]
Subunits in Bacillus sp. YM55-1: homotetramer (4 subunits of 478 amino acids) [Weiner 2008]
Cloning in Bacillus sp. YM55-1: cloned and overexpressed in Escherichia coli TOP10 [Weiner 2008]; His-tagged version expressed in Escherichia coli TOP10 [Puthan Veetil 2009]
Purification in Bacillus sp. YM55-1: recombinant enzyme containing a C-terminal His6 tag is purified by one-step affinity purification [Weiner 2008]; immobilized metal ion affinity chromatography (Ni2+) [Puthan Veetil 2009]
Application in Bacillus sp. YM55-1: biotechnology (putative and attractive enzyme for the enantioselective synthesis of N-substituted aspartic acids) [Weiner 2008]
Names used in Bacillus sp. YM55-1: aspartase [Weiner 2008, Puthan Veetil 2009]; aspartate ammonia lyase [Weiner 2008, Puthan Veetil 2009]; aspB [Weiner 2008]

Protein in Hafnia alvei: studied in [Tokushige 1985, Karsten 1991, Viola 2000, Yoon 2000, La 2001, La 2002, Shim 1999, Lee 1999, Noh 2000, La 2008]; ATCC 9760 [Yoon 1998]
Reaction and mechanism in Hafnia alvei: L-aspartate = fumarate + NH3 (mechanism: overview) [Viola 2000]; L-aspartate = fumarate + NH3 (mechanism, kinetics) [La 2001]; L-aspartate = fumarate + NH3 mechanism [Shim 1999, Lee 1999]
Natural substrates and products in Hafnia alvei: L-aspartate <=> fumarate + NH3 [La 2008]
Substrates and products in Hafnia alvei: L-aspartate -> fumarate + NH3 (r) [Tokushige 1985, Karsten 1991, Yoon 1998]; L-aspartate -> fumarate + NH3 (natural substrate) [Tokushige 1985, Karsten 1991, Yoon 1998]; fumarate + NH3 -> L-aspartate [La 2001]; L-aspartate <=> fumarate + NH3 [La 2001, La 2002]
Metals and ions in Hafnia alvei: Mg2+ (activates at the alkine pH) [Tokushige 1985, Yoon 1998]; Mn2+ [Tokushige 1985]; Mg2+ [Karsten 1991]; Mg2+ (absolutely required) [Yoon 1998]; Mn2+ (required at alkine pH) [Yoon 1998]; Mg2+ (activation) [Viola 2000]; Mn2+ (activation) [Viola 2000]; no activation by Ca2+, minimal activation by Co2+, pH-dependent activation by divalent cations at high pH values [Viola 2000]; Zn2+ (activation) [Viola 2000]; Mg2+ (Km-value for acetylated enzyme: 2.1 mM, for native enzyme: 1.05 mM) [La 2002]
Activators (+) in Hafnia alvei: Acetic anhydride (activation up to 7.5fold, allosteric) [La 2002]; Trypsin limited digestion at pH 7.4, 30°C, first 1.5 min [Lee 1999]; adenosine (activation to 120-130%, allosteric) [Noh 2000]; AMP (allosteric activation, restores original activity of trypsin-treated enzyme) [Noh 2000]; GTP (allosteric activation, restores original activity of trypsin-treated enzyme) [Noh 2000]; guanosine (activation to 120-130%, allosteric) [Noh 2000]
Inhibitors (-) in Hafnia alvei: Ca2+ (10 mM, 18% loss of activity) [Yoon 1998]; Zn2+ (0.0005 mM, 40% loss of activity) [Yoon 1998]; ammonium [La 2001]; fumarate [La 2001]; diethylpyrocarbonate inactivation, reactivation with NH2OH, aspartate, fumarate and chloride protect [Shim 1999]; CTP (allosteric inhibition, moderate decrease in activity) [Noh 2000]; cytidine (allosteric inhibition, moderate decrease in activity) [Noh 2000]; guanidine hydrochloride (at concentrations lower than 1 M, activity is gradually decreased suggesting the existence of the native tetrameric form with denaturation intermediates such as dimeric and monomeric forms of the enzyme. At higher concentrations above 1 M, the enzyme completely lost the activity, suggesting that the enzyme structure is completely denatured) [La 2008]
Ki in Hafnia alvei: 0.165 mM for fumarate (25°C, pH 7.0, in presence of Mg2+) [La 2001]; 1.19 mM for ammonium (25°C, pH 7.0, in absence of Mg2+) [La 2001]; 2.2 mM for ammonium (25°C, pH 7.0, in presence of Mg2+) [La 2001]; 2.83 mM for fumarate (25°C, pH 7.0, in absence of Mg2+) [La 2001]
KM in Hafnia alvei: 0.2 mM for fumarate (25°C, pH 7.0, in presence of Mg2+) [La 2001]; 0.58 mM for aspartate (25°C, pH 7.0, in presence of Mg2+) [La 2001]; 0.76 mM for fumarate (25°C, pH 7.0, in absence of Mg2+) [La 2001]; 1.73 mM for aspartate (25°C, pH 7.0, in absence of Mg2+) [La 2001]; 1.97 mM for aspartate (40°C, pH 7.85, acetylated enzyme) [La 2002]; 2.5 mM for aspartate (40°C, pH 7.85, native enzyme) [La 2002]
Specific activity in Hafnia alvei: 236.8 µmol/min/mg [Yoon 1998]; kinetic analyses [Yoon 2000, La 2001]
Source tissue in Hafnia alvei: cell culture [La 2008]
Variants in Hafnia alvei: overview [Viola 2000]
Subunits in Hafnia alvei: tetramer (4 * 55000, SDS-PAGE) [Yoon 1998]; overview [Viola 2000]; homotetramer [La 2008]
Molecular weight in Hafnia alvei: 55000 Da (4 * 55000, SDS-PAGE) [Yoon 1998]; 198000 Da (pore gradient polyacrylamide) [Yoon 1998]; 55000 Da [La 2008]
pH optimum in Hafnia alvei: 7 (in the absence of MgCl2) [Yoon 1998]; 8.5 (in the presence of 20 mM MgCl2) [Yoon 1998]; pH dependence of kinetic parameters [Yoon 2000]; 7.9 (acetylated enzyme) [La 2002]; 8.5 (native enzyme) [La 2002]; 7 (optimum for reactivation) [La 2008]
Temperature optimum in Hafnia alvei: 45 °C (maximum activity) [Yoon 1998]; temperature dependence of kinetic parameters [Yoon 2000]; 40 °C (acetylated enzyme) [La 2002]; 45 °C (native enzyme) [La 2002]; 25 °C (optimum temperature for reactivation) [La 2008]
Temperature range in Hafnia alvei: 10-35 °C (no reactivation between 0-10°C, linear increase at 10-25°C, with a level off between 25-35°C and completely stopped at 35°C) [La 2008]
pH stability in Hafnia alvei: 5.5-9 [Yoon 1998]
Thermal stability in Hafnia alvei: 15-60 °C (15C: 90% loss of maximal activity, 60C: 90% loss of activity) [Yoon 1998]
Storage in Hafnia alvei: -20°C, stable for a few weeks [Yoon 1998]; -70°C stable over 3 months [Yoon 1998]; the catalytic function of the purified enzyme which stored at -70°C until use remains stable for at least 1 month at 4°C without appreciable loss of enzymatic activity [La 2008]
Purification in Hafnia alvei: by using a combination of diethylaminoethyl cellulose, Red A-agarose,and Sepharose 6B chromatography [La 2008]
Renaturation in Hafnia alvei: hydroxylamine reactivates diethyldicarbonate treated enzyme [Shim 1999]; reactivation of trypsin activated and native enzyme by dilution after inactivation by 4 M guanidine-HCl [Lee 1999]; 100% activity recovery is observed when the enzyme is renatured by dilution at concentrations below 1 M guanidine hydrochloride, the renaturation yield at concentrations above 1 M is 40%. The dissociation process from native tetramer to dimer is reversible but the dissociation process from dimer to monomer is not reversible. [La 2008]
Application in Hafnia alvei: industry (aspartate synthesis) [La 2008]
Names used in Hafnia alvei: aspartase [La 2008]; L-aspartate ammonia-lyase [La 2008]

Protein in Bacillus sp. (in: Bacteria): YM55-1 [Kawata 1999, Fujii 2003]; aspB (Q9LCC6) (EMBL; YM55-1) [Kawata 2000]; aspB (Q9LCC6) [Fibriansah 2011, Cardenas-Fernandez 2012, Zhang 2014]
Reaction and mechanism in Bacillus sp. (in: Bacteria): L-aspartate = fumarate + NH3 (mechanism) [Fujii 2003]; L-aspartate = fumarate + NH3 (the catalytic mechanism is studied by using a combined quantum-mechanical/molecular-mechanical (QM/MM) approach. Two elementary steps are calculated: The first step is the abstraction of Cbeta proton of L-aspartate by Ser318, which is calculated to be rate limiting. The second step is the cleavage of Calpha- N bond of L-aspartate to form fumarate and ammonia. Ser318 functions as the catalytic base, whereas His188 is a dispensable residue, but its protonation state can influence the active site structure) [Zhang 2014]
Natural substrates and products in Bacillus sp. (in: Bacteria): important role in the bacterial nitrogen metabolism [Kawata 1999]
Substrates and products in Bacillus sp. (in: Bacteria): L-aspartate -> fumarate + NH3 [Kawata 1999, Fibriansah 2011]; L-aspartate -> fumarate + NH3 (r) [Kawata 1999]; L-aspartate -> fumarate + NH3 (natural substrate) [Kawata 1999]; fumarate + NH3 -> L-aspartate [Cardenas-Fernandez 2012]
Metals and ions in Bacillus sp. (in: Bacteria): no activation by Mg2+ at alkaline pH [Kawata 1999]
Activators (+) in Bacillus sp. (in: Bacteria): no allosteric effects [Fujii 2003]
KM in Bacillus sp. (in: Bacteria): 28.5 mM for L-aspartate (30°C) [Kawata 1999]; 28.5 mM for L-aspartate (30°C, pH 8.5) [Kawata 1999]; 32 mM for L-aspartate (55°C, pH 7.8) [Kawata 1999]; 32 mM for L-aspartate (55°C) [Kawata 1999]; 11 mM for L-aspartate (mutant P322A, pH 8.5, 25°C) [Fibriansah 2011]; 15 mM for L-aspartate (wild-type, pH 8.5, 25°C) [Fibriansah 2011]; 28 mM for L-aspartate (mutant S319A, pH 8.5, 25°C) [Fibriansah 2011]; 213 mM for fumarate (co-substrate: NH3, pH 7.5, 37°, free-enzyme) [Cardenas-Fernandez 2012]; 213 mM for fumarate (co-substrate: NH3, pH 7.5, 37°, LentiKats-immobilized enzyme) [Cardenas-Fernandez 2012]; 244 mM for fumarate (co-substrate: NH3, pH 7.5, 37°, EupergitC-immobilized enzyme) [Cardenas-Fernandez 2012]; 244 mM for fumarate (co-substrate: NH3, pH 7.5, 37°, MANA-agarose-immobilized enzyme) [Cardenas-Fernandez 2012]
kcat in Bacillus sp. (in: Bacteria): 17 s-1 for L-aspartate (mutant S319A, pH 8.5, 25°C) [Fibriansah 2011]; 21 s-1 for L-aspartate (mutant P322A, pH 8.5, 25°C) [Fibriansah 2011]; 40 s-1 for L-aspartate (wild-type, pH 8.5, 25°C) [Fibriansah 2011]
kcat/KM in Bacillus sp. (in: Bacteria): 0.008 mM-1 s-1 for L-aspartate (mutant M321A, pH 8.5, 25°C) [Fibriansah 2011]; 0.055 mM-1 s-1 for L-aspartate (mutant I320A, pH 8.5, 25°C) [Fibriansah 2011]; 0.61 mM-1 s-1 for L-aspartate (mutant S319A, pH 8.5, 25°C) [Fibriansah 2011]; 1.9 mM-1 s-1 for L-aspartate (mutant P322A, pH 8.5, 25°C) [Fibriansah 2011]; 2.7 mM-1 s-1 for L-aspartate (wild-type, pH 8.5, 25°C) [Fibriansah 2011]
Specific activity in Bacillus sp. (in: Bacteria): 700 µmol/min/mg (30°C) [Kawata 1999]; 2200 µmol/min/mg (55C) [Kawata 1999]; 2500 µmol/min/mg (65C, pH 7.5) [Kawata 1999]; AspB is immobilized by covalent attachment on Eupergit (epoxy support) and MANAagarose (amino support), and entrapment in LentiKats (polyvinyl alcohol) with retained activities of 24, 85 and 63%, respectively [Cardenas-Fernandez 2012]
Variants in Bacillus sp. (in: Bacteria): H134A (no loss of activity) [Kawata 2000]; K183A (complete loss of activity) [Kawata 2000]; I320A (SS-loop mutant, about 2% of wild-type activity) [Fibriansah 2011]; M321A (SS-loop mutant, less than 1% of wild-type activity) [Fibriansah 2011]; P322A (SS-loop mutant, about 70% of wild-type activity) [Fibriansah 2011]; S318A (SS-loop mutant, complete loss of activity) [Fibriansah 2011]; S319A (SS-loop mutant, about 30% of wild-type activity) [Fibriansah 2011]; H188A (mutation of His188 to Ala only changes the active site structure and slightly elongates the distance of Cbeta proton of substrate with Ser318, causing the enzyme to remain significant but reduced activity) [Zhang 2014]
Subunits in Bacillus sp. (in: Bacteria): tetramer (4 * 51000, SDS-PAGE) [Kawata 1999]; tetramer (4 * 51630, deduced from gene sequence) [Kawata 2000]; homotetramer (crystallographic data) [Fujii 2003]; homotetramer (4 * 50000, SDS-PAGE) [Cardenas-Fernandez 2012]
Molecular weight in Bacillus sp. (in: Bacteria): 51000 Da (4 * 51000, SDS-PAGE) [Kawata 1999]; 200000 Da (gel filtration) [Kawata 1999, Kawata 2000]; 51630 Da (4 * 51630, deduced from gene sequence) [Kawata 2000]; 50000 Da (SDS-PAGE) [Cardenas-Fernandez 2012]
pH optimum in Bacillus sp. (in: Bacteria): 7.5 (assay at 60C) [Kawata 1999]; 8.5 (assay at 30C) [Kawata 1999]; 7.5 (assay at) [Cardenas-Fernandez 2012]
Temperature optimum in Bacillus sp. (in: Bacteria): 30 °C (assay at) [Kawata 1999]; 55 °C (assay at) [Kawata 1999]; 65 °C (at pH 7.5) [Kawata 1999]; 37 °C (assay at) [Cardenas-Fernandez 2012]
pH stability in Bacillus sp. (in: Bacteria): 6-9 [Cardenas-Fernandez 2012]
Thermal stability in Bacillus sp. (in: Bacteria): moderate thermophile [Kawata 1999]; 55 °C (20% loss of activity after 60 min) [Kawata 1999]; 55 °C (60 min, 80% residual activity) [Kawata 1999]; 75 °C (5 min, stable) [Kawata 1999]
Stability in Bacillus sp. (in: Bacteria): 1 M guanidine hydrochloride, 80% residual activity [Kawata 1999]; after incubation in the presence of guanidine hydrochloride at a concentration of 1.1 M 50% loss of activity after 60 min [Kawata 1999]
Crystal structure in Bacillus sp. (in: Bacteria): functional sites, mechanism [Fujii 2003]; in an unliganded state and in complex with L-aspartate at 2.4 and 2.6 A resolution, respectively. AspB forces the bound substrate to adopt a high-energy, enediolate-like conformation that is stabilized, in part, by an extensive network of hydrogen bonds between residues Thr101, Ser140, Thr141, and Ser319 and the substrate's beta-carboxylate group. Substrate binding induces a large conformational change in the SS loop, residuesG317SSIMPGKVN326, from an open conformation to one that closes over the active site. In the closed conformation, the strictly conserved SS loop residue Ser318 is at a suitable position to act as a catalytic base, abstracting the Cbeta proton of the substrate in the first step of the reaction mechanism. The small C-terminal domain of AspB plays an important role in controlling the conformation of the SS loop [Fibriansah 2011]
Cloning in Bacillus sp. (in: Bacteria): AspB is expressed in Escherichia coli [Cardenas-Fernandez 2012]
Purification in Bacillus sp. (in: Bacteria): recombinant enzyme expressed in Escherichia coli [Kawata 2000]; partially purified by heat precipitation and saturation with ammonium sulfate [Cardenas-Fernandez 2012]
Application in Bacillus sp. (in: Bacteria): biotechnology (a complete biocatalytic process to synthesize high concentrations of L-aspartate catalyzed by aspartase from Bacillus sp. YM55-1 (AspB) is established using an immobilized enzyme in three different supports. MANA-agarose derivative could be selected as the most suitable biocatalyst for the synthesis of Asp due to the simplicity of the method and performance) [Cardenas-Fernandez 2012]
Names used in Bacillus sp. (in: Bacteria): aspB [Fibriansah 2011, Cardenas-Fernandez 2012, Zhang 2014]; L-aspartate ammonia-lyase [Cardenas-Fernandez 2012, Zhang 2014]

Protein in Yersinia pestis: studied in [Hanson 1972, Viola 2008]; enzootic (pestoides) isolates A-D; enzootic (pestoides) isolates E, F, G and I; strains Angola and A16 [Bearden 2009]; epidemic strains Camel, CO92, KIM10, Kuma, Pestoides J, UG05-0454 /enzootic strains A16, Angola, Pestoides A, Pestoides B, Pestoides C, Pestoides D, Pestoides E, Pestoides F, Pestoides G, Pestoides I [Bearden 2010]
Natural substrates and products in Yersinia pestis: L-aspartate -> fumarate + NH3 (product: fumarate is a component of the tricarboxylic acid (TCA) cycle) [Viola 2008]; L-aspartate -> fumarate + NH3 [Bearden 2009]
Substrates and products in Yersinia pestis: L-aspartate -> fumarate + NH3 (r) [Hanson 1972]; L-aspartate -> fumarate + NH3 (natural substrate) [Hanson 1972]; L-aspartate -> fumarate + NH3 [Bearden 2010]
Metals and ions in Yersinia pestis: Mg2+ (included in assay medium) [Viola 2008, Bearden 2009]
KM in Yersinia pestis: 1.2 mM for L-aspartate (double mutant L363V/Y146D) [Viola 2008]; 1.3 mM for L-aspartate (mutant Y146D1) [Viola 2008]; 1.3 mM for L-aspartate (recmbinant enzyme) [Viola 2008]; 1.5 mM for L-aspartate (mutant L363V) [Viola 2008]
kcat in Yersinia pestis: 0.1 s-1 for L-aspartate (recombinant enzyme) [Viola 2008]; 0.12 s-1 for L-aspartate (mutant L363V) [Viola 2008]; 0.13 s-1 for L-aspartate (mutant Y146D) [Viola 2008]; 86 s-1 for L-aspartate (double mutant L363V/Y146D) [Viola 2008]
Specific activity in Yersinia pestis: activity below 0.001, pCD- (lacking low-calcium response plasmid into pseudogenes) [Viola 2008]; activity below 0.001, pCD- (lacking low-calcium response plasmid into pseudogenes), 4 mM Ca2+ [Viola 2008]; activity below 0.001, pCD+ (containing low-calcium response plasmid into pseudogenes), 250 mmol Tris/HCl buffer, 5.0 mmol MgCl2 [Viola 2008]; activity below 0.001, pCD+ (containing low-calcium response plasmid into pseudogenes), 4 mM Ca2+ [Viola 2008]; 0.2 µmol/min/mg (mutant L363V, 50 mM HEPES, 50 mM HEPES, 10 mM Mg acetate, 20 mM L-aspartate) [Viola 2008]; 0.2 µmol/min/mg (mutant Y146D, 50 mM HEPES, 10 mM Mg acetate, 20 mM L-aspartate) [Viola 2008]; 0.2 µmol/min/mg (recombinant enzyme, 50 mM HEPES, 10 mM Mg acetate, 20 mM L-aspartate) [Viola 2008]; 72 µmol/min/mg (double mutant L363V/Y146D, 50 mM HEPES, 10 mM Mg acetate, 20 mM L-aspartate) [Viola 2008]; full AspA activity occurs in pestoides isolates where valine (pestoides A, B, C and D) or serine (pestoides E, F, G and I) occupy position 363. Reduced activity occurs in strains Angola and A16, which contains phenylalanine at position 363. The kcat but not Km of purified AspA from strain Angola is significantly reduced. [Bearden 2009]; full AspA activity occurs in pestoides isolates where valine (pestoides A, B, C and D) or serine (pestoides E, F, G and I) occupy position 363. Reduced activity occurs in strains Angola and A16, which contains phenylalanine at this position. The kcat but not Km of purified AspA from strain Angola is significantly reduced. [Bearden 2009]; 0.008 µmol/min/mg (strain Angola) [Bearden 2009]; 0.02 µmol/min/mg (strain A16) [Bearden 2009]; 0.028 µmol/min/mg (pestoides D) [Bearden 2009]; 0.039 µmol/min/mg (pestoides F) [Bearden 2009]; 0.042 µmol/min/mg (pestoides B) [Bearden 2009]; 0.05 µmol/min/mg (pestoides G) [Bearden 2009]; 0.05 µmol/min/mg (pestoides I) [Bearden 2009]; 0.052 µmol/min/mg (pestoides E) [Bearden 2009]; 0.057 µmol/min/mg (pestoides C) [Bearden 2009]; 0.064 µmol/min/mg (pestoides A) [Bearden 2009]; below 0.001 micromol/min/mg in cell-free extracts of epidemic strains (Leu in position 363) /0,02-0.008 micromol/min/mg in cell-free extracts of strain A16 and Angola (Phe in position 363), value depends on the strain /0,028-0.064 micromol/min/mg in cell-free extracts of strain Pestoides A-D (Val in position 363), value depends on the strain /0,039-0.052 micromol/min/mg in cell-free extracts of strain Pestoides D-G and Pestoides I (Ser in position 363), value depends on the strain [Bearden 2010]
Source tissue in Yersinia pestis: cell culture (strain KIM, possesses a base transversion (GC-TA) at position 146 of AspA, causing replacement of aspartate by tyrosine) [Viola 2008]; cell culture [Bearden 2009]
Variants in Yersinia pestis: L363V (single mutant) [Viola 2008]; Y146D (single mutant) [Viola 2008]; Y146D/L363V (double mutant) [Viola 2008]
Subunits in Yersinia pestis: homotetramer (predicted and determined by dynamic light scattering (DLS), loss of activity in mutants reflects significant changes in subunit association.) [Viola 2008]
Molecular weight in Yersinia pestis: 52540 Da (mass of monomer, determined by an ESI-qTOF mass spectrometer) [Viola 2008]
pH optimum in Yersinia pestis: 7 (AspA assay in cell preparations) [Viola 2008]; 8 (AspA assay in purified preparations) [Viola 2008]; 7 (assay at) [Bearden 2009]
Cloning in Yersinia pestis: functional and inactive aspA of Yersinia pestis KIM is cloned and expressed in AspA-deficient Escherichia coli [Viola 2008]
Purification in Yersinia pestis: transformed cells of Escherichia coli JRG1476 are used to prepare the aspA products: proteins are fractionated in buffer with a NaCl gradient on successive anion-exchange Sepharose XL high-capacity and Source 30Q high-resolution chromatography columns [Viola 2008]
Names used in Yersinia pestis: ASPA [Viola 2008, Bearden 2009]; aspartase [Viola 2008, Bearden 2009, Bearden 2010]; aspartate ammonia-lyase [Viola 2008, Bearden 2009]

Protein in Yersinia pseudotuberculosis: studied in [Viola 2008, Bearden 2009, Hu 2010]; strains 1, PB1, 7, TX83-0489 [Bearden 2010]
Natural substrates and products in Yersinia pseudotuberculosis: L-aspartate -> fumarate + NH3 (product: fumarate is a component of the tricarboxylic acid (TCA) cycle) [Viola 2008]; L-aspartate -> fumarate + NH3 [Bearden 2009]
Metals and ions in Yersinia pseudotuberculosis: Mg2+ (included in assay medium) [Viola 2008, Bearden 2009]
KM in Yersinia pseudotuberculosis: 2.1 mM for L-aspartate [Viola 2008]
kcat in Yersinia pseudotuberculosis: 87 s-1 for L-aspartate [Viola 2008]
Specific activity in Yersinia pseudotuberculosis: 0.044 µmol/min/mg (pYV- (lacking low-calcium response plasmid into pseudogenes), 4 mM Ca2+, 250 mmol Tris/HCl buffer, 5.0 mmol MgCl2) [Viola 2008]; 0.05 µmol/min/mg (pYV- (lacking low-calcium response plasmid into pseudogenes), 250 mmol Tris/HCl buffer, 5.0 mmol MgCl2) [Viola 2008]; 0.06 µmol/min/mg (pYV+ (containing low-calcium response plasmid into pseudogenes), 4 mM Ca2+, 250 mmol Tris/HCl buffer, 5.0 mmol MgCl2) [Viola 2008]; 0.075 µmol/min/mg (pYV+ (containing low-calcium response plasmid into pseudogenes), 250 mmol Tris/HCl buffer, 5.0 mmol MgCl2) [Viola 2008]; 80 µmol/min/mg (50 mM HEPES, 10 mM Mg acetate, 20 mM L-aspartate) [Viola 2008]; 0.059 µmol/min/mg (strain 7) [Bearden 2009]; 0.072 µmol/min/mg (strain TX83-0489) [Bearden 2009]; 0.137 µmol/min/mg (strain PB1) [Bearden 2009]; 0.172 µmol/min/mg (strain 1) [Bearden 2009]; 0.059 - 0.172 micromol/min/mg in cell-free extracts, value depends on the strain [Bearden 2010]
Function in Yersinia pseudotuberculosis: physiological function (AspA increases acid survival by producing ammonia. Addition of aspartate increases acid survival of the wild type but not the AspA knockout mutant) [Hu 2010]
Expression in Yersinia pseudotuberculosis: up-regulated (increased expression at acidic pH) [Hu 2010]
Source tissue in Yersinia pseudotuberculosis: cell culture (strain PB1 of serogroup 1b) [Viola 2008]; cell culture [Bearden 2009]
Variants in Yersinia pseudotuberculosis: V363L (mutation in primary structure causing dramatic differences in catalytic activity do not promote significant changes in secondary structure) [Viola 2008]
Molecular weight in Yersinia pseudotuberculosis: 52470 Da (mass of monomer, determined by an ESI-qTOF mass spectrometer) [Viola 2008]
pH optimum in Yersinia pseudotuberculosis: 7 (AspA assay in cell preparations) [Viola 2008]; 8 (AspA assay in purified preparations) [Viola 2008]; 7 (assay at) [Bearden 2009]
Cloning in Yersinia pseudotuberculosis: functional and inactive aspA are cloned and expressed in AspA-deficient Escherichia coli [Viola 2008]; expression in Escherichia coli [Hu 2010]
Purification in Yersinia pseudotuberculosis: transformed cells of Escherichia coli JRG1476 are used to prepare the aspA products: proteins are fractionated in purification buffer with a NaCl gradient on successive anion-exchange Sepharose XL high-capacity and Source 30Q high-resolution chromatography columns [Viola 2008]
Names used in Yersinia pseudotuberculosis: ASPA [Viola 2008, Bearden 2009, Hu 2010]; aspartase [Viola 2008, Bearden 2009]; aspartate ammonia-lyase [Viola 2008, Bearden 2009]; aspartase (Val in in position 363) [Bearden 2010]

Protein in Cytophaga sp.: KUC-1 [Kazuoka 2003]
Substrates and products in Cytophaga sp.: fumarate + hydroxylamine -> L-aspartate (at 64% the rate of NH3) [Kazuoka 2003]; fumarate + NH3 -> L-aspartate [Kazuoka 2003]; L-aspartate <=> fumarate + NH3 [Kazuoka 2003]
Metals and ions in Cytophaga sp.: Ca2+ (activation at neutral pH) [Kazuoka 2003]; Mg2+ (activation at neutral pH) [Kazuoka 2003]; Mn2+ (activation at neutral pH) [Kazuoka 2003]
Inhibitors (-) in Cytophaga sp.: Ba2+ (2 mM, 98% inhibition) [Kazuoka 2003]; Hg2+ (2 mM, 98% inhibition) [Kazuoka 2003]; iodoacetate (1 mM, 94% inhibition) [Kazuoka 2003]; K+ (2 mM, 98% inhibition) [Kazuoka 2003]; N-ethylmaleimide (1 mM, 100% inhibition) [Kazuoka 2003]; Na+ (2 mM, 98% inhibition) [Kazuoka 2003]; Ni2+ (2 mM, 98% inhibition) [Kazuoka 2003]; p-chloromercuribenzoate (0.1 mM, 100% inhibition) [Kazuoka 2003]; Semicarbazide hydrochloride (1 mM, 30% inhibition) [Kazuoka 2003]
KM in Cytophaga sp.: 0.797 mM for fumarate (0.1 mM, 100% inhibition) [Kazuoka 2003]; 1.09 mM for L-aspartate (pH 7.0, 55°C) [Kazuoka 2003]; 25.2 mM for NH3 (0.1 mM, 100% inhibition) [Kazuoka 2003]
Specific activity in Cytophaga sp.: 301 µmol/min/mg (pH 8.5, 30°C) [Kazuoka 2003]
Subunits in Cytophaga sp.: homotetramer (4 * 51000, SDS-PAGE) [Kazuoka 2003]
Molecular weight in Cytophaga sp.: 51000 Da (4 * 51000, SDS-PAGE) [Kazuoka 2003]; 192000 Da (gel filtration) [Kazuoka 2003]
pH optimum in Cytophaga sp.: 7.5 (absence of Mg2+) [Kazuoka 2003]; 8.5 (presence of Mg2+) [Kazuoka 2003]
Temperature optimum in Cytophaga sp.: 55 °C [Kazuoka 2003]
Temperature range in Cytophaga sp.: 15-45 °C [Kazuoka 2003]; 50 °C (60 min, 80% residual activity) [Kazuoka 2003]
Storage in Cytophaga sp.: -20°C, pH 7.0, 2% 2-mercaptoethanol, several months, no loss of activity [Kazuoka 2003]

References:
[Hanson 1972] Hanson, K.R.; Havir, E.A. The enzymic elimination of ammonia (1972), The Enzymes, 3rd Ed. (Boyer, P. D. , ed. ), 7, 75-166.
[Tokushige 1985] Tokushige, M. Aspartate ammonia-lyase (1985), Methods Enzymol., 113, 618-627.
[Karsten 1991] Karsten, W.E.; Viola, R.E. Kinetic studies of L-aspartase from Escherichia coli: pH-dependent activity changes (1991), Arch. Biochem. Biophys., 287, 60-67.
[Yoon 1998] Yoon, M-Y.; Park, J.H.; Choi, K.J.; Kim, J.M.; Kim, Y.O.; Park, J.B.; Kyung, J.B. Purification and characterization of aspartase from Hafnia alvei (1998), J. Biochem. Mol. Biol., 31, 345-349.
[Kawata 1999] Kawata, Y.; Tamura, K.; Yano, S.; Mizobata, T.; Nagai, J.; Esaki, N.; Soda, K.; Tokushige, M.; Yumoto, N. Purification and characterization of thermostable aspartase from Bacillus sp. YM55-1 (1999), Arch. Biochem. Biophys., 366, 40-46.
[Viola 2000] Viola, R.E. L-aspartase: new tricks from an old enzyme (2000), Adv. Enzymol. Relat. Areas Mol. Biol., 74, 295-341.
[Yoon 2000] Yoon, M.Y. Kinetic studies of aspartase from Hafnia alvei by temperature dependence activity changes (2000), Bull. Korean Chem. Soc., 21, 379-382.
[La 2001] La, I.J.; Kim, H.J.; Yoon, M.Y. Kinetic mechanism in the absence of metal of Hafnia alvei aspartase in the amination direction (2001), Bull. Korean Chem. Soc., 22, 288-292.
[La 2002] La, I.J.; Kim, J.; Kim, J.R.; Kim, K.T.; Kim, J.S.; Yoon, M.Y. Activation changes of Hafnia alvei aspartase by acetic anhydride (2002), Bull. Korean Chem. Soc., 23, 1057-1061.
[Kawata 2000] Kawata, Y.; Tamura, K.; Kawamura, M.; Ikei, K.; Mizobata, T.; Nagai, J.; Fujita, M.; Yano, S.; Tokushige, M.; Yumoto, N. Cloning and over-expression of thermostable Bacillus sp. YM55-1 aspartase and site-directed mutagenesis for probing a catalytic residue (2000), Eur. J. Biochem., 267, 1847-1857.
[Kazuoka 2003] Kazuoka, T.; Masuda, Y.; Oikawa, T.; Soda, K. Thermostable aspartase from a marine psychrophile, Cytophaga sp. KUC-1: molecular characterization and primary structure (2003), J. Biochem., 133, 51-58.
[Shim 1999] Shim, J.H.; Kim, H.J.; Yoon, M.Y. Diethylpyrocarbonate inactivation of aspartase from Hafnia alvei (1999), J. Biochem. Mol. Biol., 32, 326-330.
[Lee 1999] Lee, M.S.; Choi, K.J.; Kwom, S.J.; Kang, I.; Ha, J.; Kim, S.S.; Han, M.S.; Yoon, M.Y. Properties of trypsin-mediated activation of aspartase from Hafnia alvei (1999), J. Biochem. Mol. Biol., 32, 573-578.
[Noh 2000] Noh, H.J.; Kwon, S.J.; Kim, K.T.; Lee, C.H.; Yoon, M.Y. Allosteric properties of Hafnia alvei aspartase by nucleotide effectors (2000), J. Biochem. Mol. Biol., 33, 366-369.
[Fujii 2003] Fujii, T.; Sakai, H.; Kawata, Y.; Hata, Y. Crystal structure of thermostable aspartase from Bacillus sp. YM55-1: structure-based exploration of functional sites in the aspartase family (2003), J. Mol. Biol., 328, 635-654.
[La 2008] La, I.; Kalme, S.; Yoon, M. Reversible denaturation and reactivation of aspartase from Hafnia alvei (2008), Bull. Korean Chem. Soc., 29, 208-210.
[Weiner 2008] Weiner, B.; Poelarends, G.J.; Janssen, D.B.; Feringa, B.L. Biocatalytic enantioselective synthesis of N-substituted aspartic acids by aspartate ammonia lyase (2008), Chemistry, 14, 10094-10100.
[Viola 2008] Viola, R.E.; Yerman, L.; Fowler, J.M.; Arvidson, C.G.; Brubaker, R.R. A missense mutation causes aspartase deficiency in Yersinia pestis (2008), Microbiology, 154, 1271-1280.
[Bearden 2009] Bearden, S.W.; Sexton, C.; Pare, J.; Fowler, J.M.; Arvidson, C.G.; Yerman, L.; Viola, R.E.; Brubaker, R.R. Attenuated enzootic (pestoides) isolates of Yersinia pestis express active aspartase (2009), Microbiology, 155, 198-209.
[Puthan Veetil 2009] Puthan Veetil, V.; Raj, H.; Quax, W.J.; Janssen, D.B.; Poelarends, G.J. Site-directed mutagenesis, kinetic and inhibition studies of aspartate ammonia lyase from Bacillus sp. YM55-1 (2009), FEBS J., 276, 2994-3007.
[Bearden 2010] Bearden, S.W.; Brubaker, R.R. Recent findings regarding maintenance of enzootic variants of Yersinia pestis in sylvatic reservoirs and their significance in the evolution of epidemic plague (2010), Vector Borne Zoonotic Dis., 10, 85-92.
[Fibriansah 2011] Fibriansah, G.; Veetil, V.P.; Poelarends, G.J.; Thunnissen, A.M. Structural basis for the catalytic mechanism of aspartate ammonia lyase (2011), Biochemistry, 50, 6053-6062.
[Hu 2010] Hu, Y.; Lu, P.; Zhang, Y.; Li, L.; Chen, S. Characterization of an aspartate-dependent acid survival system in Yersinia pseudotuberculosis (2010), FEBS Lett., 584, 2311-2314.
[Cardenas-Fernandez 2012] Cardenas-Fernandez, M.; Lopez, C.; Alvaro, G.; Lopez-Santin, J. Immobilized L-aspartate ammonia-lyase from Bacillus sp. YM55-1 as biocatalyst for highly concentrated L-aspartate synthesis (2012), Bioprocess Biosyst. Eng., 35, 1437-1444.
[Zhang 2014] Zhang, J.; Liu, Y. A QM/MM study of the catalytic mechanism of aspartate ammonia lyase (2014), J. Mol. Graph. Model., 51, 113-119.